Organism: Homo sapiens

Steps, following the curated links (steps without a link are placed after those that make their inputs):

Step 1: Activated FGFR3 point, translocation and fusion mutants bind FRS2
After activation, FGFR point and translocation mutants are presumed to recruit FRS2 (also known as FRS2alpha). This has been demonstrated in some cases (see for instance Ahmed, 2008; Weiss, 2010; Dutt, 2008; Dutt, 2011; Cha, 2009; Qing, 2009; Bai, 2010 ) and is inferred to occur in others by analogy with the wild-type receptor.
Similarly, FGFR3 fusions appear in most cases to promote tumorigenesis and proliferation through the ERK, STAT and AKT pathways suggesting that, as is the case for the wild type receptor, FRS2 is recruited to the phosphorylated receptor (Williams et al, 2013; Parker et al, 2013; Wu et al, 2013; reviewed in Parker et al, 2014; Carter et al, 2015). In contrast, one study reports inhibition of the ERK signaling pathway by FGFR3 fusion proteins. This study supports a model in which the fusion proteins promote chromosomal instability (Singh et al, 2012).
Equation: FRS2 + Activated FGFR3 point, translocation and fusion mutants → Activated FGFR3 point, translocation and fusion mutants:FRS2
Compartment: plasma membrane
Where:
  Activated FGFR3 point, translocation and fusion mutants = any of Activated FGFR3 t(4;14) translocation mutants, Activated FGFR3 mutants with enhanced kinase activity, Activated FGFR3 cysteine mutants, Activated FGFR3c P250R mutant, p-Y FGFR3 fusion dimers
  Activated FGFR3 t(4;14) translocation mutants = any of Activated FGFR3 R248C mutant dimer, Activated FGFR3 Y373C mutant dimer, Activated FGFR3 G380R mutant, Activated FGFR3 G382D mutant, Activated FGFR3 K650E mutant, Activated FGFR3 795fs*139STOP mutant, Activated overexpressed FGFR3
  Activated FGFR3 R248C mutant dimer = complex of 2 p-6Y-FGFR3 R248C
  p-6Y-FGFR3 R248C: with O4'-phospho-L-tyrosine at 577, O4'-phospho-L-tyrosine at 647, O4'-phospho-L-tyrosine at 648, O4'-phospho-L-tyrosine at 724, O4'-phospho-L-tyrosine at 760, O4'-phospho-L-tyrosine at 770
  Activated FGFR3 Y373C mutant dimer = complex of 2 p-6Y-FGFR3 Y373C
  p-6Y-FGFR3 Y373C: with O4'-phospho-L-tyrosine at 577, O4'-phospho-L-tyrosine at 647, O4'-phospho-L-tyrosine at 648, O4'-phospho-L-tyrosine at 724, O4'-phospho-L-tyrosine at 760, O4'-phospho-L-tyrosine at 770
  Activated FGFR3 G380R mutant = complex of 2 p-6Y-FGFR3 G380R
  p-6Y-FGFR3 G380R: with 6 x O4'-phospho-L-tyrosine
  Activated FGFR3 G382D mutant = complex of 2 p-6Y-FGFR3 G382D
  p-6Y-FGFR3 G382D: with 6 x O4'-phospho-L-tyrosine
  Activated FGFR3 K650E mutant = complex of 2 p-6Y-FGFR3 K650E
  p-6Y-FGFR3 K650E: with 6 x O4'-phospho-L-tyrosine
  Activated FGFR3 795fs*139STOP mutant = complex of 2 p-FGFR3 805fs*141
  p-FGFR3 805fs*141: with 6 x O4'-phospho-L-tyrosine, Replacement of residues 806 to 806 by TRATGPQQCEGSLAAHPAAGAQPLPGMRLSADGETATQSFGLCVCVCVCVCVCTSACACVRAHLASRCRGTLGVPAAVQRSPDWCCSTEGPLGWGDPVQNVSGPTRWDPRGAGSWARHGSGLCLCTTGHHRVGLGPSHTQS
  Activated overexpressed FGFR3 = complex of 2 pY-FGFR3
  pY-FGFR3: with O4'-phospho-L-tyrosine
  Activated FGFR3 mutants with enhanced kinase activity = any of Activated FGFR3 G380R mutant, Activated FGFR3 G382D mutant, Activated FGFR3 K650E mutant, Activated FGFR3 K650M mutant, Activated FGFR3 K650N mutant, Activated FGFR3 K650Q mutant, Activated FGFR3 K650T mutant, Activated FGFR3b G967C, Activated FGFR3 A391E mutant
  Activated FGFR3 K650M mutant = complex of 2 p-6Y-FGFR3 K650M
  p-6Y-FGFR3 K650M: with 6 x O4'-phospho-L-tyrosine
  Activated FGFR3 K650N mutant = complex of 2 p-6Y-FGFR3 K650N
  p-6Y-FGFR3 K650N: with 6 x O4'-phospho-L-tyrosine
  Activated FGFR3 K650Q mutant = complex of 2 p-6Y-FGFR3 K650Q
  p-6Y-FGFR3 K650Q: with 6 x O4'-phospho-L-tyrosine
  Activated FGFR3 K650T mutant = complex of 2 p-6Y-FGFR3 K650T
  p-6Y-FGFR3 K650T: with 6 x O4'-phospho-L-tyrosine
  Activated FGFR3b G967C = complex of 2 p-6XY-FGFR3-2 G697C
  p-6XY-FGFR3-2 G697C: with O4'-phospho-L-tyrosine at 579, O4'-phospho-L-tyrosine at 649, O4'-phospho-L-tyrosine at 650, O4'-phospho-L-tyrosine at 726, O4'-phospho-L-tyrosine at 762, O4'-phospho-L-tyrosine at 772
  Activated FGFR3 A391E mutant = complex of 2 p-6Y-FGFR3 A391E
  p-6Y-FGFR3 A391E: with 6 x O4'-phospho-L-tyrosine
  Activated FGFR3 cysteine mutants = any of Activated FGFR3 R248C mutant dimer, Activated FGFR3b S249C mutant, Activated FGFR3 G370C mutant, Activated FGFR3 S371C mutant dimer, Activated FGFR3 Y373C mutant dimer
  Activated FGFR3b S249C mutant = complex of 2 p-6Y-FGFR3-2 S249C mutant
  p-6Y-FGFR3-2 S249C mutant: with O4'-phospho-L-tyrosine at 579, O4'-phospho-L-tyrosine at 649, O4'-phospho-L-tyrosine at 650, O4'-phospho-L-tyrosine at 726, O4'-phospho-L-tyrosine at 762, O4'-phospho-L-tyrosine at 772
  Activated FGFR3 G370C mutant = complex of 2 p-6Y-FGFR3 G370C
  p-6Y-FGFR3 G370C: with O4'-phospho-L-tyrosine at 577, O4'-phospho-L-tyrosine at 647, O4'-phospho-L-tyrosine at 648, O4'-phospho-L-tyrosine at 724, O4'-phospho-L-tyrosine at 760, O4'-phospho-L-tyrosine at 770
  Activated FGFR3 S371C mutant dimer = complex of 2 p-6Y-FGFR3 S371C
  p-6Y-FGFR3 S371C: with O4'-phospho-L-tyrosine at 577, O4'-phospho-L-tyrosine at 647, O4'-phospho-L-tyrosine at 648, O4'-phospho-L-tyrosine at 724, O4'-phospho-L-tyrosine at 760, O4'-phospho-L-tyrosine at 770
  Activated FGFR3c P250R mutant = complex of p-6Y-FGFR3c P250R dimer, 2 FGFR3c-binding FGFs, HS
  p-6Y-FGFR3c P250R dimer = complex of 2 p6Y-FGFR3c P250R
  p6Y-FGFR3c P250R: with O4'-phospho-L-tyrosine at 577, O4'-phospho-L-tyrosine at 647, O4'-phospho-L-tyrosine at 648, O4'-phospho-L-tyrosine at 724, O4'-phospho-L-tyrosine at 760, O4'-phospho-L-tyrosine at 770
  FGFR3c-binding FGFs = any of FGF1, FGF2(143-288), FGF4, FGF5-1, FGF8-1, FGF9, FGF16, FGF17-1, FGF18, FGF20, GalNAc-T178-FGF23(25-251)
  GalNAc-T178-FGF23(25-251): with O-(N-acetylamino)galactosyl-L-threonine at 178
  HS = heparan sulfate
  p-Y FGFR3 fusion dimers = any of p-4Y FGFR3(23-758)-TACC3(549-838) dimer, p-4Y FGFR3(23-758)-TACC3(649-838) dimer, p-4Y FGFR3(23-760)-BAIAP2L1(18-522) dimer, p-4Y FGFR3(23-760)-TACC3(612-838) dimer, p-4Y FGFR3(23-760)-TACC3(647-838) dimer, p-4Y FGFR3(23-793)-TACC3(143-838) dimer
  p-4Y FGFR3(23-758)-TACC3(549-838) dimer = complex of 2 p-4Y-FGFR3(23-758)-TACC3(549-838) fusion
  p-4Y-FGFR3(23-758)-TACC3(549-838) fusion: with Insertion of residues 549 to 838 at 759 from UniProt:Q9Y6A5 TACC3, O4'-phospho-L-tyrosine at 577, O4'-phospho-L-tyrosine at 647, O4'-phospho-L-tyrosine at 648, O4'-phospho-L-tyrosine at 724
  p-4Y FGFR3(23-758)-TACC3(649-838) dimer = complex of 2 p-4Y-FGFR3(23-758)-TACC3(649-838) fusion
  p-4Y-FGFR3(23-758)-TACC3(649-838) fusion: with Insertion of residues 649 to 838 at 759 from UniProt:Q9Y6A5 TACC3, O4'-phospho-L-tyrosine at 577, O4'-phospho-L-tyrosine at 647, O4'-phospho-L-tyrosine at 648, O4'-phospho-L-tyrosine at 724
  p-4Y FGFR3(23-760)-BAIAP2L1(18-522) dimer = complex of 2 p-4Y-FGFR3(23-760)-BAIAP2L1(18-522) fusion
  p-4Y-FGFR3(23-760)-BAIAP2L1(18-522) fusion: with Insertion of residues 18 to 522 at 761 from UniProt:Q9UHR4 BAIAP2L1, O4'-phospho-L-tyrosine at 577, O4'-phospho-L-tyrosine at 647, O4'-phospho-L-tyrosine at 648, O4'-phospho-L-tyrosine at 724
  p-4Y FGFR3(23-760)-TACC3(612-838) dimer = complex of 2 p-4Y-FGFR3(23-760)-TACC3(612-838) fusion
  p-4Y-FGFR3(23-760)-TACC3(612-838) fusion: with Insertion of residues 612 to 838 at 761 from UniProt:Q9Y6A5 TACC3, O4'-phospho-L-tyrosine at 577, O4'-phospho-L-tyrosine at 647, O4'-phospho-L-tyrosine at 648, O4'-phospho-L-tyrosine at 724
  p-4Y FGFR3(23-760)-TACC3(647-838) dimer = complex of 2 p-4Y-FGFR3(23-760)-TACC3(647-838) fusion
  p-4Y-FGFR3(23-760)-TACC3(647-838) fusion: with Insertion of residues 647 to 838 at 761 from UniProt:Q9Y6A5 TACC3, O4'-phospho-L-tyrosine at 577, O4'-phospho-L-tyrosine at 647, O4'-phospho-L-tyrosine at 648, O4'-phospho-L-tyrosine at 724
  p-4Y FGFR3(23-793)-TACC3(143-838) dimer = complex of 2 p-4Y-FGFR3(23-793)-TACC3(143-838) fusion
  p-4Y-FGFR3(23-793)-TACC3(143-838) fusion: with Insertion of residues 143 to 838 at 794 from UniProt:Q9Y6A5 TACC3, O4'-phospho-L-tyrosine at 577, O4'-phospho-L-tyrosine at 647, O4'-phospho-L-tyrosine at 648, O4'-phospho-L-tyrosine at 724
  Activated FGFR3 point, translocation and fusion mutants:FRS2 = complex of FRS2, Activated FGFR3 point, translocation and fusion mutants
References, PMID: 21666749, 18373495, 18552176, 23558953, 21160078, 19381019, 20709759, 23298836, 22837387, 23175443, 25467007, 19103595, 24588013

Step 2: Activated FGFR3 point, translocation and fusion mutants phosphorylate FRS2
After recruitment to activated FGFR mutants, FRS2 is believed to be phosphorylated, potentially on all 6 of the tyrosines phosphorylated by wild-type FGFRs. Phosphorylation of FRS2 by FGFR has been demonstrated in some cases (see for instance Qing, 2009; Bai, 2010; Ahmed, 2008; Raffioni, 1998) and is inferred to occur in others based on activation of downstream signaling modules (reviewed in Wesche, 2011; Turner and Grose, 2010; Parker et al, 2014; Carter et al, 2015).
Equation: Activated FGFR3 point, translocation and fusion mutants:FRS2 [plasma membrane] + 6 ATP [cytosol] → 6 ADP [cytosol] + Activated FGFR3 point, translocation and fusion mutants:p-FRS2 [plasma membrane]
Catalyst: Activated FGFR3 point, translocation and fusion mutants:FRS2 [plasma membrane], protein tyrosine kinase activity (EC 2.7.10.2)
Where:
  Activated FGFR3 point, translocation and fusion mutants:p-FRS2 = complex of p-6Y-FRS2(1-508), Activated FGFR3 point, translocation and fusion mutants
  p-6Y-FRS2(1-508): with O4'-phospho-L-tyrosine at 436, O4'-phospho-L-tyrosine at 196, O4'-phospho-L-tyrosine at 306, O4'-phospho-L-tyrosine at 349, O4'-phospho-L-tyrosine at 392, O4'-phospho-L-tyrosine at 471
References, PMID: 19381019, 21711248, 20709759, 21666749, 17505008, 18373495, 20094046, 25467007, 9857065, 24588013

Step 3: Activated FGFR3 point, translocation and fusion mutants:p-FRS2 binds GRB2:GAB1:PIK3R1
FGFR1-amplified cells derived from lung cancer patients show phosphorylation of AKT and S6, demonstrating the activation of the PI3K signaling pathway in these lines. Inhibition of FGFR1 phosphorylation by treatment with the in vitro reagent PD173074 did not abrogate the phosphorylation of these substrates, however, indicating that the PI3K pathway is not the major signaling pathway activated by amplified FGFR1 (Weiss, 2010; Dutt, 2011). Activation of the PI3K pathway has also been demonstrated downstream of other FGFR mutants, and FGFR3 fusions have been shown to promote tumorigenesis in part through activation of the AKT pathway, suggesting that PIK3R1 is recruited to these fusions (see for instance, Agazie, 2003; Kunii, 2008, Takeda, 2007; Byron, 2008; Demiroglu, 2001; Guasch, 2001; Chen, 2004; reviewed in Parker et al, 2014; Carter et al, 2014). Not all mutants activate the PI3K pathway to the same extent and in the case of the rhabdomyosarcoma FGFR4 mutants K535 and E550, phosphorylation of AKT is actually reduced compared to wild-type signaling (Taylor, 2009).
Equation: GRB2:GAB1:PIK3R1 [cytosol] + Activated FGFR3 point, translocation and fusion mutants:p-FRS2 [plasma membrane] → Activated FGFR3 point, translocation and fusion mutants:p-FRS2:GRB2:GAB1:PIK3R1 [plasma membrane]
Where:
  GRB2:GAB1:PIK3R1 = complex of GRB2:GAB1, PIK3R1
  GRB2:GAB1 = complex of GAB1, GRB2-1
  Activated FGFR3 point, translocation and fusion mutants:p-FRS2:GRB2:GAB1:PIK3R1 = complex of GRB2:GAB1:PIK3R1, Activated FGFR3 point, translocation and fusion mutants:p-FRS2
References, PMID: 21160078, 21666749, 18381441, 17505008, 14534538, 11689702, 19809159, 15448205, 18757403, 11739186, 25467007, 24588013

Step 4: Activated FGFR3 point, translocation and fusion mutants:p-FRS2:GRB2:GAB1:PIK3R1 binds PIK3CA
Activation of the PI3K pathway has been demonstrated downstream of a number of FGFR mutants (reviewed in Wesche, 2001; Parker et al, 2014; Carter et al, 2015), and is presumed to occur in a manner analogous to the wild-type receptor.
Equation: Activated FGFR3 point, translocation and fusion mutants:p-FRS2:GRB2:GAB1:PIK3R1 [plasma membrane] + PIK3CA [cytosol] → Activated FGFR3 point, translocation and fusion mutants:p-FRS2:GRB2:GAB1:PI3K [plasma membrane]
Where:
  Activated FGFR3 point, translocation and fusion mutants:p-FRS2:GRB2:GAB1:PI3K = complex of Activated FGFR3 point, translocation and fusion mutants:p-FRS2:GRB2:GAB1:PIK3R1, PIK3CA
References, PMID: 21711248, 25467007, 24588013

Step 5: Activated FGFR3 point, translocation and fusion mutant-associated PI3K phosphorylates PIP2 to PIP3
Once recruited to the activated receptor, PI3K phosphorylates PIP2 to PIP3, leading to activation of AKT signaling. PI3K signaling has been demonstrated downstream of a number of other FGFR mutants (Chen, 2004; Demiroglu, 2001; Guasch, 2001; Byron, 2008; Kunii, 2008; Agazie, 2003; Takeda, 2007; reviewed in Parker et al, 2014; Carter et al, 2015).
Equation: PIP2 [plasma membrane] + ATP [cytosol] → PIP3 [plasma membrane] + ADP [cytosol]
Catalyst: Activated FGFR3 point, translocation and fusion mutants:p-FRS2:GRB2:GAB1:PI3K [plasma membrane], 1-phosphatidylinositol-4,5-bisphosphate 3-kinase activity (active unit: PIK3CA) (EC 2.7.1.153)
Where:
  PIP2 = 1-phosphatidyl-1D-myo-inositol 4,5-bisphosphate(5-)
  PIP3 = 1-phosphatidyl-1D-myo-inositol 3,4,5-trisphosphate(7-)
References, PMID: 18381441, 17505008, 14534538, 11689702, 18757403, 15448205, 11739186

Step 6: Activated FGFR3 point, translocation and fusion mutants:p-FRS2 binds GRB2-SOS1
Activation of FGFR mutants has in some cases been shown to result in phosphorylation of both FRS2 (also known as FRS2alpha) and ERK1/2, suggesting activation of the MAPK pathway through wild-type like recruitment of the GRB2-SOS1 complex (reviewed in Wesche, 2011; Carter et al, 2015; Parker et al, 2014; see for instance, Weiss, 2010; Dutt, 2011; Raffioni, 1998; Hart, 2000).
Equation: GRB2-1:SOS1 [cytosol] + Activated FGFR3 point, translocation and fusion mutants:p-FRS2 [plasma membrane] → FGFR3 point, translocation and fusion mutants:p-FRS2:GRB2:SOS1 [plasma membrane]
Where:
  GRB2-1:SOS1 = complex of GRB2-1, SOS1
  FGFR3 point, translocation and fusion mutants:p-FRS2:GRB2:SOS1 = complex of GRB2-1:SOS1, Activated FGFR3 point, translocation and fusion mutants:p-FRS2
References, PMID: 21160078, 21711248, 21666749, 10918587, 25467007, 9857065, 24588013

Step 7: Activated FGFR3 point, translocation and fusion mutants:p-FRS2:GRB2:SOS1 activates RAS nucleotide exchange
Activation of Erk1/2 downstream of FGFR mutants suggests that, as is the case for WT FGFR, FGFR mutant-associated SOS1 activates RAS nucleotide exchange from the inactive GDP-bound to the active GTP-bound state (see for instance, Weiss, 2010; Dutt, 2011; Raffioni, 1998; Cha, 2009; Hart, 2000; Turner, 2010; Kunii, 2008; Byron, 2008; Roidl, 2010; Chesi, 2001; Ronchetti, 2001; reviewed in Wesche, 2011).
Equation: p21 RAS:GDP [plasma membrane] + GTP [cytosol] → GDP [cytosol] + p21 RAS:GTP [plasma membrane]
Catalyst: FGFR3 point, translocation and fusion mutants:p-FRS2:GRB2:SOS1 [plasma membrane], guanyl-nucleotide exchange factor activity
Where:
  p21 RAS:GDP = complex of GDP, mature p21 RAS
  mature p21 RAS = any of S-Farn-Me-PalmS KRAS4A, S-Farn-Me PalmS NRAS, S-Farn-Me-2xPalmS HRAS, S-Farn-Me KRAS4B
  S-Farn-Me-PalmS KRAS4A: with S-farnesyl-L-cysteine methyl ester at 186, S-palmitoyl-L-cysteine at 180
  S-Farn-Me PalmS NRAS: with S-farnesyl-L-cysteine methyl ester at 186, S-palmitoyl-L-cysteine at 181
  S-Farn-Me-2xPalmS HRAS: with S-farnesyl-L-cysteine methyl ester at 186, S-palmitoyl-L-cysteine at 181, S-palmitoyl-L-cysteine at 184
  S-Farn-Me KRAS4B: with S-farnesyl-L-cysteine methyl ester at 185
  p21 RAS:GTP = complex of GTP, mature p21 RAS
References, PMID: 11157491, 21160078, 21711248, 21666749, 18381441, 19946327, 18757403, 11429702, 20179196, 9857065, 19103595

Step 8: Activated FGFR3 point and translocation mutants phosphorylate PLCG1
By analogy with the wild-type pathway, PLC-gamma is presumed to be phosphorylated by activated FGFR mutants, resulting in PLC-gamma activation, stimulation of phosphatidyl inositol hydrolysis and generation of two second messengers, diacylglycerol and inositol (1,4,5) P3.
Equation: Activated FGFR3 point and translocation mutants: PLCG1 [plasma membrane] + 4 ATP [cytosol] → 4 ADP [cytosol] + Activated FGFR3 point and translocation mutants:p-4Y-PLCG1 [plasma membrane]
Catalyst: Activated FGFR3 point and translocation mutants: PLCG1 [plasma membrane], protein tyrosine kinase activity (EC 2.7.10.2)
Where:
  Activated FGFR3 point and translocation mutants: PLCG1 = complex of PIP3, PLCG1, Activated FGFR3 point and translocation mutants
  Activated FGFR3 point and translocation mutants = any of Activated FGFR3 t(4;14) translocation mutants, Activated FGFR3 mutants with enhanced kinase activity, Activated FGFR3 cysteine mutants, Activated FGFR3c P250R mutant
  Activated FGFR3 point and translocation mutants:p-4Y-PLCG1 = complex of Activated FGFR3 point and translocation mutants, p-PLCG1
  p-PLCG1: with O4'-phospho-L-tyrosine at 472, O4'-phospho-L-tyrosine at 771, O4'-phospho-L-tyrosine at 783, O4'-phospho-L-tyrosine at 1253
References, PMID: 10579907
Followed by: step 9

Step 9: p-4Y-PLCG1 dissociates from activated FGFR3 point and translocation mutants
Dissociation from the activated receptor quickly follows phosphorylation of PLC-gamma. Phosphorylated PLC-gamma catalyzes the hydrolysis of phosphatidylinositol(4, 5)bisphosphate to generate two second messengers, diacylglycerol and inositol (1,4,5) triphosphate.
Equation: Activated FGFR3 point and translocation mutants:p-4Y-PLCG1 → Activated FGFR3 point and translocation mutants + p-PLCG1
Compartment: plasma membrane
References, PMID: 10579907

Step 10: Activated FGFR3 point and translocation mutants bind PLCG1
Although it has not been rigourously established, there is some evidence that PLC-gamma signaling may be activated after autophosphorylation of some FGFR mutants, analagous to the wild type receptor (see for instance, Hart, 2000; Chen, 2005; Cha, 2008; di Martino, 2009; Gartside, 2009; Cross, 2000; Hatch, 2006). The extent to which each of the mutants activates this pathway and to which proliferation and tumorigenesis relies on PLC-gamma dependent signaling, remains to be more firmly established.
Equation: PIP3 + PLCG1 + Activated FGFR3 point and translocation mutants → Activated FGFR3 point and translocation mutants: PLCG1
Compartment: plasma membrane
References, PMID: 18337450, 19147536, 10918587, 16844695, 10652257, 16091734, 19749790

Step 11: FGFR3 mutants bind and are inactivated by tyrosine kinase inhibitors
FGFR3 has been shown to be a target of a range of different tyrosine kinase inhibitors, including those restricted to in vitro use as well as a number that are currently in clinical trials for therapeutic use (see for instance, Paterson, 2004; Trudel, 2004; Trudel, 2005; Grand, 2004, Chen, 2005; Bernard-Pierrot, 2006; http::/clinicaltrials.gov). There are also two anti-FGFR3 antibodies that have shown preliminary promise in cancer cell lines or mouse models (Qing, 2009; Trudel, 2006).
Equation: FGFR3 mutant dimers [plasma membrane] + 2 Tyrosine kinase inhibitors of FGFR3 mutants [cytosol] → FGFR3 mutant dimers:TKIs [plasma membrane]
Where:
  FGFR3 mutant dimers = any of FGFR3c P250R mutant dimer bound to FGF, FGFR3 (4;14) translocation mutant dimers, FGFR3 point mutant dimers with enhanced kinase activity, FGFR3 cysteine mutant dimers
  FGFR3c P250R mutant dimer bound to FGF = complex of 2 FGFR3c-binding FGFs, FGFR3c P250R mutant dimer, HS
  FGFR3c P250R mutant dimer = complex of 2 FGFR3-1 P250R
  FGFR3 (4;14) translocation mutant dimers = any of FGFR3 R248C mutant dimer, FGFR3 Y373C mutant dimer, FGFR3 G380R mutant dimer, FGFR3 G382D mutant dimer, FGFR3 K650E mutant dimer, FGFR3 795fs*139STOP mutant dimer, Overexpressed FGFR3 mutant dimer
  FGFR3 R248C mutant dimer = complex of 2 FGFR3 R248C
  FGFR3 Y373C mutant dimer = complex of 2 FGFR3 Y373C
  FGFR3 G380R mutant dimer = complex of 2 FGFR3 G380R
  FGFR3 G382D mutant dimer = complex of 2 FGFR3 G382D
  FGFR3 K650E mutant dimer = complex of 2 FGFR3 K650E
  FGFR3 795fs*139STOP mutant dimer = complex of 2 FGFR3 805fs*141
  FGFR3 805fs*141: with Replacement of residues 806 to 806 by TRATGPQQCEGSLAAHPAAGAQPLPGMRLSADGETATQSFGLCVCVCVCVCVCTSACACVRAHLASRCRGTLGVPAAVQRSPDWCCSTEGPLGWGDPVQNVSGPTRWDPRGAGSWARHGSGLCLCTTGHHRVGLGPSHTQS
  Overexpressed FGFR3 mutant dimer = complex of 2 FGFR3
  FGFR3 point mutant dimers with enhanced kinase activity = any of FGFR3 G380R mutant dimer, FGFR3 G382D mutant dimer, FGFR3 K650E mutant dimer, FGFR3 K650M mutant dimer, FGFR3 K650N mutant dimer, FGFR3 K650Q mutant dimer, FGFR3 K650T mutant dimer, FGFR3b G697C mutant dimer, FGFR3 A319E mutant dimer
  FGFR3 K650M mutant dimer = complex of 2 FGFR3 K650M
  FGFR3 K650N mutant dimer = complex of 2 FGFR3 K650N
  FGFR3 K650Q mutant dimer = complex of 2 FGFR3 K650Q
  FGFR3 K650T mutant dimer = complex of 2 FGFR3 K650T
  FGFR3b G697C mutant dimer = complex of 2 FGFR3-2 G697C
  FGFR3 A319E mutant dimer = complex of 2 FGFR3 A391E
  FGFR3 cysteine mutant dimers = any of FGFR3 R248C mutant dimer, FGFR3b S249C mutant dimer, FGFR3 G370C mutant dimer, FGFR3 S371C mutant dimer, FGFR3 Y373C mutant dimer
  FGFR3b S249C mutant dimer = complex of 2 FGFR3b S249C
  FGFR3 G370C mutant dimer = complex of 2 FGFR3 G370C
  FGFR3 S371C mutant dimer = complex of 2 FGFR3 S371C
  Tyrosine kinase inhibitors of FGFR3 mutants = any of AZD4547, BGJ398, TKI258, E7080, PD173074, E3810, SU5402, AB1010, PKC412, BIBF1120
  AZD4547 = AZD4547 [Guide to Pharmacology:7707]
  BGJ398 = BGJ-398 [Guide to Pharmacology:7877]
  TKI258 = dovitinib [Guide to Pharmacology:5962]
  E7080 = lenvatinib [Guide to Pharmacology:7426]
  PD173074 = PD173074 [Guide to Pharmacology:5037]
  E3810 = lucitanib [Guide to Pharmacology:7649]
  SU5402 = SU5402 [PubChem Compound:5289418]
  AB1010 = masitinib [Guide to Pharmacology:5656]
  PKC412 = midostaurin [Guide to Pharmacology:5702]
  BIBF1120 = nintedanib [Guide to Pharmacology:5936]
  FGFR3 mutant dimers:TKIs = complex of FGFR3 mutant dimers, 2 Tyrosine kinase inhibitors of FGFR3 mutants
References, PMID: 15029211, 19381019, 15598814, 14871245, 14715624, 16467200, 18757432, 16091734

Members (sub-pathways included) (22): FGF1, FGF16, FGF17, FGF18, FGF2, FGF20, FGF23, FGF4, FGF5, FGF8, FGF9, FGFR3, FRS2, GAB1, GRB2, HRAS, KRAS, NRAS, PIK3CA, PIK3R1, PLCG1, SOS1

Name of the pathway: Signaling by FGFR3 in disease
Reactome R-HSA-5655332

Parent pathway: Signaling by FGFR in disease
Child pathways:
- FGFR3 mutant receptor activation

The FGFR3 gene has been shown to be subject to activating mutations and gene amplification leading to a variety of proliferative and developmental disorders depending on whether these events occur in the germline or arise somatically.
Activating mutations in FGFR3 are associated with the development of a range of skeletal dysplasias that result in dwarfism (reviewed in Webster and Donoghue, 1997; Burke et al, 1998; Harada et al, 2009). The most common form of human dwarfism is achondroplasia (ACH), which is caused by mutations G380R and G375C in the transmembrane domain of FGFR3 that are thought to promote ligand-independent dimerization (Rousseau et al, 1994; Shiang et al, 1994; Bellus et al, 1995a) Hypochondroplasia (HCH) is a milder form dwarfism that is the result of mutations in the tyrosine kinase domain of FGFR3 (Bellus et al, 1995b). Two neonatal lethal conditions, thanatophoric dysplasia type I and II (TDI and TDII) are also the result of mutations in FGFR3; TDI arises from a range of mutations that either result in the formation of unpaired cysteine residues in the extracellular region that promote aberrant ligand-independent dimerization or by mutations that introduce stop codons (Rousseau et al, 1995; Rousseau et al, 1996, D'Avis et al,1998). A single mutation, K650E in the second tyrosine kinase domain of FGFR3 is responsible for all identified cases of TDII (Tavormina et al, 1995a, b). Other missense mutations at the same K650 residue give rise to Severe Achondroplasia with Developmental Disorders and Acanthosis Nigricans (SADDAN) syndrome (Tavormina et al, 1999; Bellus et al, 1999). The severity of the phenotype arising from many of the activating FGFR3 mutations has recently been shown to correlate with the extent to which the mutations activate the receptor (Naski et al, 1996; Bellus et al, 2000)
In addition to mutations that cause dwarfism syndromes, a Pro250Arg mutation in the conserved dipeptide between the IgII and IgIII domains has been identified in an atypical craniosynostosis condition (Bellus et al, 1996; Reardon et al, 1997). This mutation, which is paralogous to mutations seen in FGFR1 and 2 in Pfeiffer and Apert Syndrome, respectively, results in an increase in ligand-binding affinity for the receptor (Ibrahimi et al, 2004b).
Of all the FGF receptors, FGFR3 has perhaps the best established link to the development in cancer. 50% of bladder cancers have somatic mutations in the coding sequence of FGFR3; of these, more than half occur in the extracellular region at a single position (S249C) (Cappellen et al, 1999; Naski et al, 1996; di Martino et al, 2009, Sibley et al, 2001). Activating mutations are also seen in the juxta- and trans-membrane domains, as well as in the kinase domain (reviewed in Weshe et al, 2011). As is the case for the other receptors, many of the activating mutations that are seen in FGFR3-related cancers mimic the germline FGFR3 mutations that give rise to autosomal skeletal disorders and include both ligand-dependent and independent mechanisms (reviewed in Webster and Donoghue, 1997; Burke et al, 1998). In addition to activating mutations, the FGFR3 gene is subject to a translocation event in 15% of multiple myelomas (Avet-Loiseau et al, 1998; Chesi et al, 1997). This chromosomal rearrangement puts the FGFR3 gene under the control of the highly active IGH promoter and promotes overexpression and constitutive activation of FGFR3. In a small proportion of multiple myelomas, the translocation event is accompanied by activating mutations in the FGFR3 coding sequence (Chesi et al, 1997).
More recently, a number of fusion proteins of FGFR3 have been identified in various cancers (Singh et al, 2012; Williams et al, 2013; Parker et al, 2013; Wu et al, 2013; Wang et al, 2014; Yuan et al, 2014; reviewed in Parker et al, 2014). The most common fusion protein is TACC3, a coiled coil protein involved in mitotic spindle assembly. FGFR3 fusion proteins are constitutively active and appear to contribute to proliferation and tumorigenesis through activation of the ERK and AKT signaling pathways (reviewed in Parker et al, 2014).
References, PMID: 10053006, 25535896, 15282208, 19066716, 9279753, 7913883, 7670477, 8841188, 19749790, 8078586, 25246530, 9538690, 7773297, 11466624, 24850843, 10377013, 23175443, 24588013, 11055896, 9865713, 8845844, 9438390, 8640234, 9207791, 23558953, 7647778, 10471491, 21711248, 23298836, 8589699, 7847369, 9154000